# SOG complex

Organism: Homo sapiens
Source: CORUM
Cell line: HEK293T cells
Purification: anti tag coimmunoprecipitation; molecular sieving
Reference: PMID 28199315

The SOG complex has a molecular weight of around 1.06 MDa.

Subunits (8):
- MIOS (meiosis regulator for oocyte development): GATOR2 complex protein MIOS
- NPRL2 (NPR2 like, GATOR1 complex subunit): GATOR1 complex protein NPRL2
- NPRL3 (NPR3 like, GATOR1 complex subunit): GATOR1 complex protein NPRL3
- SEC13 (SEC13 homolog, nuclear pore and COPII component): Protein SEC13 homolog
- SEH1L (SEH1 like nucleoporin): Nucleoporin SEH1
- SZT2 (SZT2 subunit of KICSTOR complex): KICSTOR complex protein SZT2
- WDR24 (WD repeat domain 24): GATOR2 complex protein WDR24
- WDR59 (WD repeat domain 59): GATOR2 complex protein WDR59

Synonyms: SZT2-orchestrated GATOR complex; SZT2–GATOR1–GATOR2 complex
Functions: lysosome localization; negative regulation of TORC1 signaling
Disease: Mutations in the metazoan-specific SZT2 gene cause epilepsy, a disease frequently associated with mTORC1 hyperactivation.SZT2 deficiency results in constitutive mTORC1 signalling in cells under nutrient-deprived conditions and neonatal lethality in mice, which was associated with failure to inactivate mTORC1 during fasting.
